Transcription factor: Pou2f2 (POU domain, class 2, transcription factor 2)
Species: Mus musculus
Database: TRRUST v2
Content: regulatory links found by sentence-based text mining and checked by hand

Activated targets (6):
- Btk (Bruton agammaglobulinemia tyrosine kinase): PMID 16582106
- Cd36 (CD36 molecule): PMID 11937630, 7543064, 12356675
- Crisp3 (cysteine-rich secretory protein 3): PMID 8887646
- Cxcr5 (C-X-C motif chemokine receptor 5): PMID 9786883
- Il5 (interleukin 5): PMID 11509003
- Retn (resistin): PMID 17107342

Targets, direction not stated (11):
- Cd79a (CD79A antigen (immunoglobulin-associated alpha)): PMID 11000405
- Nos2 (nitric oxide synthase 2, inducible): PMID 19279235, 21114628
- Cd79b (CD79B antigen): PMID 10679093
- Lpl (lipoprotein lipase): PMID 7642649
- Il4 (interleukin 4): PMID 7989759
- Il5ra (interleukin 5 receptor, alpha): PMID 19231596
- Il2 (interleukin 2): PMID 7989759
- Ifng (interferon gamma): PMID 8982782
- Atp11c (ATPase, class VI, type 11C): PMID 14762167
- Pdcd1lg2 (programmed cell death 1 ligand 2): PMID 19710692
- Csf3 (colony stimulating factor 3 (granulocyte)): PMID 21114628
